Sugars
Mus musculus, Comparative Toxicogenomics Database, MeSH D000073893

Interactions in context:
- [Huang Qi co-treated with Coptidis rhizoma extract co-treated with Aconitic Acid co-treated with Centella asiatica extract] inhibits the reaction [[Sugars co-treated with TGFB1 protein] results in increased expression of FN1 protein] (PMID 38282657)
